Curated chemical-gene interactions, Comparative Toxicogenomics Database
Organism: organism not stated

Interactions in context:
- the compound binds to and results in increased activity of PTGER3 protein (PMID 10525081)

Compound: 11-deoxy-16-phenoxy-17,18,19,20-tetranorprostaglandin E1 (MeSH C032405)
